Manifestations and Management of Hepatic Dysfunction in Congenital Disorders of Glycosylation
Manifestations and Management of Hepatic Dysfunction in Congenital Disorders of Glycosylation. Christin Johnsen, et al. Clin Liver Dis (Hoboken). 2021 Aug;18(2):54-66. PMC8450475, F1

Glycosylation pathway for CDG with liver involvement, in three stages: (1) Synthesis of nucleotide‐linked sugars (GDP‐mannose and others) from glucose‐1‐phosphate in the cytosol. In PGM1‐CDG, MPI‐CDG, and PMM2‐CDG, these first steps are interrupted. GDP‐mannose and other sugar units are attached to dolichol phosphate to form glycan chains on the outside of the ER. (2) The resulting oligosaccharide is flipped into the ER lumen, where further sugar units are added. (3) The glycan chain is transferred to a protein and transported to the Golgi, where different factors are responsible for accurate final processing (such as homeostasis factors, transporters for the influx of ions and metabolites, and trafficking proteins). Transferrin is one of the resulting N‐glycosylated proteins and normally has two glycan chains with four sialic acid residues (tetrasialo‐transferrin). In type I CDG, one whole glycan chain is missing (disialo‐transferrin). In type II CDG, individual sugar units are missing (possibly resulting in mono‐ and/or trisialo‐transferrin isoforms).

Possible Homo sapiens genes, matched automatically to the figure's text: PGM1, MPI, PMM2, SLC30A10, VMA12, VMA22, ATP6AP2, ALG5, ALG9, ALG12, TMEM165, ALG3
